PDGFR-beta signaling pathway (part 3 of 5)
Source: NCI Pathway Interaction Database, through Pathway Commons. Organism: Homo sapiens.
These relations were computed from reaction records, so a cited paper may support only one of the underlying steps.

Network:
PDGFRB changes the state of NRAS [PMID 1371879, 1377053, 1379346, 1569084, 1708307, 1721591 and 136 more]; PAK1 [PMID 15225553]; PDPK1 [PMID 1374684, 1381348, 1652056, 2466336, 2833705, 7543144 and 146 more]; PIK3CA [PMID 1652056, 7637810, 7982920, 8052307, 8086421, 8090789 and 32 more]; PIK3CB, PIK3CG, PIK3R6 [PMID 7637810, 8086421, 8090789, 8382774, 9637919, 9722546 and 5 more]; PIK3R1 [PMID 7637810, 8086421, 8090789, 8382774, 9637919, 9722546 and 6 more]; PRKCA [PMID 1708307, 8125934, 8316840, 8319594, 8486706, 8903320 and 22 more]; PRKCB, PRKCG [PMID 1708307, 8125934, 8316840, 8319594, 8903320, 9115251 and 16 more]; PRKCD [PMID 1708307, 7935392, 8125934, 8316840, 8319594, 8903320 and 20 more]; PRKCE [PMID 1708307, 7737351, 8125934, 8316840, 8319594, 8486706 and 20 more]; PRKCH [PMID 1708307, 8125934, 8316840, 8319594, 8903320, 9115251 and 14 more]; PRKCQ [PMID 1708307, 3919143, 8125934, 8316840, 8319594, 8903320 and 20 more]; PRRT2 [PMID 1708307, 8125934, 8316840, 8903320, 9115251, 9398617 and 15 more]; RAB5A [PMID 11099046, 11703925, 15152255, 16423831]; RAC1 [PMID 1374684, 1381348, 1652056, 2466336, 2833705, 7543144 and 254 more]; RASGRP1 [PMID 1708307, 8125934, 8316840, 8903320, 9115251, 9398617 and 15 more]; RASGRP2 [PMID 1708307, 8125934, 8316840, 8903320, 9115251, 9398617 and 15 more]; RRAS [PMID 1708307, 8125934, 8316840, 8903320, 9115251, 9228027 and 22 more]; SGK1 [PMID 1652056, 7982920, 8052307, 9029085, 9307042, 9593664 and 25 more]; SOS1 [PMID 1374684, 1381348, 1652056, 2466336, 2833705, 7543144 and 167 more]; SPHK1 [PMID 10463951]; SRC [PMID 1696179, 2136766, 2415973, 7477410, 7578094, 7730365 and 379 more]; TRPC3 [PMID 1708307, 8125934, 8316840, 8903320, 9115251, 9398617 and 14 more]; VAV2 [PMID 1374684, 1381348, 1652056, 2466336, 2833705, 7543144 and 155 more].
PIK3CA changes the state of ABI1 [PMID 1374684, 1381348, 1652056, 2466336, 2833705, 7543144 and 164 more]; ABI2, WASF1 [PMID 1374684, 1381348, 1652056, 2466336, 2833705, 7543144 and 152 more]; ADAP1 [PMID 1652056, 7982920, 8052307, 8744948, 9029085, 9307042 and 26 more]; AKT1 [PMID 1374684, 1381348, 1652056, 2466336, 2833705, 7543144 and 701 more]; AKT2 [PMID 1374684, 1381348, 1652056, 2466336, 2833705, 7543144 and 152 more]; AKT3 [PMID 1374684, 1381348, 1652056, 2466336, 2833705, 7543144 and 145 more]; APC, ARHGEF4 [PMID 1652056, 7982920, 8052307, 8744948, 9029085, 9307042 and 26 more]; ARAP3 [PMID 1652056, 7982920, 8052307, 8744948, 9029085, 9307042 and 26 more]; ARF6 [PMID 1652056, 7982920, 8052307, 8744948, 9029085, 9307042 and 40 more]; BRK1, CYFIP2, NCKAP1, WASF2 [PMID 1374684, 1381348, 1652056, 2466336, 2833705, 7543144 and 160 more]; BTK [PMID 1374684, 1381348, 1652056, 2466336, 2833705, 7543144 and 164 more]; CYTH1 [PMID 1652056, 7982920, 8052307, 8744948, 9029085, 9072969 and 27 more]; CYTH2 [PMID 1652056, 7982920, 8052307, 8744948, 9029085, 9072969 and 29 more]; CYTH3 [PMID 1652056, 7982920, 8052307, 8744948, 9029085, 9072969 and 30 more]; DOK1 [PMID 1652056, 7982920, 8052307, 8744948, 9029085, 9307042 and 27 more]; EPS8 [PMID 1652056, 7982920, 8052307, 8744948, 9029085, 9307042 and 31 more]; GAB1 [PMID 1374684, 1381348, 1652056, 2466336, 2833705, 7543144 and 148 more]; GSN [PMID 1652056, 7982920, 8052307, 8744948, 9029085, 9307042 and 25 more]; HRAS [PMID 1549362, 1652056, 2116237, 2121370, 2833817, 7637787 and 57 more]; ITK [PMID 1374684, 1381348, 1652056, 2466336, 2833705, 7543144 and 148 more]; MTOR [PMID 1652056, 7982920, 8052307, 8744948, 9029085, 9307042 and 29 more]; PDPK1 [PMID 1374684, 1381348, 1652056, 2466336, 2833705, 7543144 and 148 more]; RAC1 [PMID 1374684, 1381348, 1652056, 2466336, 2833705, 7543144 and 277 more]; SGK1 [PMID 1652056, 7982920, 8052307, 8744948, 9029085, 9307042 and 27 more]; SOS1 [PMID 1374684, 1381348, 1652056, 2466336, 2833705, 7543144 and 168 more]; VAV2 [PMID 1374684, 1381348, 1652056, 2466336, 2833705, 7543144 and 157 more].
PIK3CB changes the state of ABI1 [PMID 1374684, 1381348, 1652056, 2466336, 2833705, 7543144 and 163 more]; ABI2, WASF1 [PMID 1374684, 1381348, 1652056, 2466336, 2833705, 7543144 and 151 more]; ADAP1 [PMID 1652056, 7982920, 8052307, 9029085, 9307042, 9593664 and 24 more]; AKT1 [PMID 1374684, 1381348, 1652056, 2466336, 2833705, 7543144 and 185 more]; AKT2 [PMID 1374684, 1381348, 1652056, 2466336, 2833705, 7543144 and 149 more]; AKT3 [PMID 1374684, 1381348, 1652056, 2466336, 2833705, 7543144 and 144 more]; APC, ARHGEF4 [PMID 1652056, 7982920, 8052307, 9029085, 9307042, 9593664 and 24 more]; ARAP3 [PMID 1652056, 7982920, 8052307, 9029085, 9307042, 9593664 and 24 more]; ARF6 [PMID 1652056, 7982920, 8052307, 9029085, 9307042, 9593664 and 27 more]; BRK1, CYFIP2, NCKAP1, WASF2 [PMID 1374684, 1381348, 1652056, 2466336, 2833705, 7543144 and 159 more]; BTK [PMID 1374684, 1381348, 1652056, 2466336, 2833705, 7543144 and 159 more]; CYTH1 [PMID 1652056, 7982920, 8052307, 9029085, 9072969, 9307042 and 25 more]; CYTH2 [PMID 1652056, 7982920, 8052307, 9029085, 9072969, 9307042 and 27 more]; CYTH3 [PMID 1652056, 7982920, 8052307, 9029085, 9072969, 9307042 and 28 more]; DOK1 [PMID 1652056, 7982920, 8052307, 9029085, 9307042, 9593664 and 25 more]; EPS8 [PMID 1652056, 7982920, 8052307, 9029085, 9307042, 9593664 and 29 more]; GAB1 [PMID 1374684, 1381348, 1652056, 2466336, 2833705, 7543144 and 147 more]; GSN [PMID 1652056, 7982920, 8052307, 8744948, 9029085, 9307042 and 24 more]; HRAS [PMID 1549362, 1652056, 2116237, 2121370, 2833817, 7637787 and 55 more]; ITK [PMID 1374684, 1381348, 1652056, 2466336, 2833705, 7543144 and 147 more]; MTOR [PMID 1652056, 7982920, 8052307, 9029085, 9307042, 9593664 and 27 more]; PDPK1 [PMID 1374684, 1381348, 1652056, 2466336, 2833705, 7543144 and 147 more]; PIK3CA [PMID 1652056, 7982920, 8052307, 9029085, 9307042, 9593664 and 23 more]; RAC1 [PMID 1374684, 1381348, 1652056, 2466336, 2833705, 7543144 and 194 more]; SGK1 [PMID 1652056, 7982920, 8052307, 9029085, 9307042, 9593664 and 25 more]; SOS1 [PMID 1374684, 1381348, 1652056, 2466336, 2833705, 7543144 and 167 more]; VAV2 [PMID 1374684, 1381348, 1652056, 2466336, 2833705, 7543144 and 155 more].
Each of PIK3CG, PIK3R6 changes the state of ABI1 [PMID 1374684, 1381348, 1652056, 2466336, 2833705, 7543144 and 163 more]; ABI2, WASF1 [PMID 1374684, 1381348, 1652056, 2466336, 2833705, 7543144 and 151 more]; ADAP1 [PMID 1652056, 7982920, 8052307, 9029085, 9307042, 9593664 and 24 more]; AKT1 [PMID 1374684, 1381348, 1652056, 2466336, 2833705, 7543144 and 185 more]; AKT2 [PMID 1374684, 1381348, 1652056, 2466336, 2833705, 7543144 and 149 more]; AKT3 [PMID 1374684, 1381348, 1652056, 2466336, 2833705, 7543144 and 144 more]; APC, ARHGEF4 [PMID 1652056, 7982920, 8052307, 9029085, 9307042, 9593664 and 24 more]; ARAP3 [PMID 1652056, 7982920, 8052307, 9029085, 9307042, 9593664 and 24 more]; ARF6 [PMID 1652056, 7982920, 8052307, 9029085, 9307042, 9593664 and 27 more]; BRK1, CYFIP2, NCKAP1, WASF2 [PMID 1374684, 1381348, 1652056, 2466336, 2833705, 7543144 and 159 more]; BTK [PMID 1374684, 1381348, 1652056, 2466336, 2833705, 7543144 and 159 more]; CYTH1 [PMID 1652056, 7982920, 8052307, 9029085, 9072969, 9307042 and 25 more]; CYTH2 [PMID 1652056, 7982920, 8052307, 9029085, 9072969, 9307042 and 27 more]; CYTH3 [PMID 1652056, 7982920, 8052307, 9029085, 9072969, 9307042 and 28 more]; DOK1 [PMID 1652056, 7982920, 8052307, 9029085, 9307042, 9593664 and 25 more]; EPS8 [PMID 1652056, 7982920, 8052307, 9029085, 9307042, 9593664 and 29 more]; GAB1 [PMID 1374684, 1381348, 1652056, 2466336, 2833705, 7543144 and 147 more]; GSN [PMID 1652056, 7982920, 8052307, 8744948, 9029085, 9307042 and 24 more]; HRAS [PMID 1549362, 1652056, 2116237, 2121370, 2833817, 7637787 and 55 more]; ITK [PMID 1374684, 1381348, 1652056, 2466336, 2833705, 7543144 and 147 more]; MTOR [PMID 1652056, 7982920, 8052307, 9029085, 9307042, 9593664 and 27 more]; PDPK1 [PMID 1374684, 1381348, 1652056, 2466336, 2833705, 7543144 and 146 more]; PIK3CA [PMID 1652056, 7982920, 8052307, 9029085, 9307042, 9593664 and 23 more]; RAC1 [PMID 1374684, 1381348, 1652056, 2466336, 2833705, 7543144 and 194 more]; SGK1 [PMID 1652056, 7982920, 8052307, 9029085, 9307042, 9593664 and 25 more]; SOS1 [PMID 1374684, 1381348, 1652056, 2466336, 2833705, 7543144 and 167 more]; VAV2 [PMID 1374684, 1381348, 1652056, 2466336, 2833705, 7543144 and 155 more].
PIK3R1 changes the state of ABI1 [PMID 1372019, 1374684, 1381348, 1652056, 2466336, 2833705 and 169 more]; ABI2, WASF1 [PMID 1372019, 1374684, 1381348, 1652056, 2466336, 2833705 and 157 more]; ADAP1 [PMID 1652056, 7982920, 8052307, 8744948, 9029085, 9307042 and 26 more]; AKT1 [PMID 1372019, 1374684, 1381348, 1652056, 2466336, 2833705 and 1447 more]; AKT2 [PMID 1372019, 1374684, 1381348, 1652056, 2466336, 2833705 and 157 more]; AKT3 [PMID 1372019, 1374684, 1381348, 1652056, 2466336, 2833705 and 150 more]; APC, ARHGEF4 [PMID 1652056, 7982920, 8052307, 8744948, 9029085, 9307042 and 26 more]; ARAP3 [PMID 1652056, 7982920, 8052307, 8744948, 9029085, 9307042 and 26 more]; ARF6 [PMID 1652056, 7982920, 8052307, 8744948, 9029085, 9307042 and 40 more]; BRK1, CYFIP2, NCKAP1, WASF2 [PMID 1372019, 1374684, 1381348, 1652056, 2466336, 2833705 and 165 more]; BTK [PMID 1372019, 1374684, 1381348, 1652056, 2466336, 2833705 and 169 more]; CYTH1 [PMID 1652056, 7982920, 8052307, 8744948, 9029085, 9072969 and 27 more]; CYTH2 [PMID 1652056, 7982920, 8052307, 8744948, 9029085, 9072969 and 29 more]; CYTH3 [PMID 1652056, 7982920, 8052307, 8744948, 9029085, 9072969 and 30 more]; DOK1 [PMID 1652056, 7982920, 8052307, 8744948, 9029085, 9307042 and 27 more]; EPS8 [PMID 1652056, 7982920, 8052307, 8744948, 9029085, 9307042 and 31 more]; GAB1 [PMID 1372019, 1374684, 1381348, 1652056, 2466336, 2833705 and 153 more]; GSN, PIK3CA [PMID 1652056, 7982920, 8052307, 8744948, 9029085, 9307042 and 25 more]; HRAS [PMID 1549362, 1652056, 2116237, 2121370, 2833817, 7637787 and 57 more]; ITK [PMID 1372019, 1374684, 1381348, 1652056, 2466336, 2833705 and 153 more]; MTOR [PMID 1652056, 7982920, 8052307, 8744948, 9029085, 9307042 and 29 more]; PDPK1 [PMID 1372019, 1374684, 1381348, 1652056, 2466336, 2833705 and 153 more]; RAC1 [PMID 1372019, 1374684, 1381348, 1652056, 2466336, 2833705 and 351 more]; SGK1 [PMID 1652056, 7982920, 8052307, 8744948, 9029085, 9307042 and 27 more]; SOS1 [PMID 1372019, 1374684, 1381348, 1652056, 2466336, 2833705 and 173 more]; VAV2 [PMID 1372019, 1374684, 1381348, 1652056, 2466336, 2833705 and 162 more].
PIN1 changes the state of SFN, YWHAB, YWHAE, YWHAG, YWHAH, YWHAQ, YWHAZ [PMID 12932319, 15664191, 19933846].
Each of PLCB1, PLCB2, PLCB3 changes the state of ARFGAP1 [PMID 1319997, 1708307, 2558572, 3144974, 8125934, 8316840 and 21 more]; CALM1, CALM2, CALM3 [PMID 1319997, 1708307, 2558572, 3144974, 8125934, 8316840 and 23 more]; CHN2 [PMID 1319997, 1708307, 2558572, 3144974, 8125934, 8316840 and 21 more]; HRAS [PMID 1319997, 1379346, 1708307, 2558572, 3144974, 7637786 and 51 more]; KRAS [PMID 1319997, 1708307, 2558572, 3144974, 8125934, 8316840 and 23 more]; NFATC2 [PMID 1319997, 1708307, 2558572, 3144974, 8125934, 8316840 and 21 more]; NRAS [PMID 1319997, 1379346, 1708307, 2558572, 3144974, 8125934 and 31 more]; PRKCA [PMID 1319997, 1333955, 1374290, 1376928, 1599430, 1644792 and 68 more]; PRKCB [PMID 1319997, 1333955, 1374290, 1376928, 1599430, 1644792 and 60 more]; PRKCD [PMID 1319997, 1333955, 1374290, 1376928, 1599430, 1644792 and 69 more]; PRKCE [PMID 1319997, 1333955, 1374290, 1376928, 1599430, 1644792 and 60 more]; PRKCG [PMID 1319997, 1333955, 1374290, 1376928, 1599430, 1644792 and 51 more]; PRKCH [PMID 1319997, 1333955, 1374290, 1376928, 1599430, 1644792 and 48 more]; PRKCQ [PMID 1319997, 1333955, 1374290, 1376928, 1599430, 1644792 and 62 more]; PRRT2 [PMID 1319997, 1708307, 2558572, 3144974, 8125934, 8316840 and 22 more]; RASGRP1 [PMID 1319997, 1333955, 1374290, 1376928, 1599430, 1644792 and 63 more]; RASGRP2 [PMID 1319997, 1333955, 1374290, 1376928, 1599430, 1644792 and 57 more]; RRAS [PMID 1319997, 1708307, 2558572, 3144974, 8125934, 8316840 and 29 more]; TRPC3 [PMID 1319997, 1333955, 1374290, 1376928, 1599430, 1644792 and 58 more].
PLCG1 changes the state of ARFGAP1 [PMID 1319997, 1708307, 2558572, 3144974, 8125934, 8316840 and 23 more]; CALM1, CALM2, CALM3 [PMID 1319997, 1708307, 2558572, 3144974, 8125934, 8316840 and 25 more]; CHN2 [PMID 1319997, 1708307, 2558572, 3144974, 8125934, 8316840 and 23 more]; HRAS [PMID 1319997, 1379346, 1708307, 2558572, 3144974, 7637786 and 53 more]; KRAS [PMID 1319997, 1708307, 2558572, 3144974, 8125934, 8316840 and 25 more]; NFATC2 [PMID 1319997, 1708307, 2558572, 3144974, 8125934, 8316840 and 23 more]; NRAS [PMID 1319997, 1379346, 1708307, 2558572, 3144974, 8125934 and 33 more]; PRKCA [PMID 1319997, 1333955, 1644792, 1708307, 2550068, 2558572 and 62 more]; PRKCB [PMID 1319997, 1333955, 1644792, 1708307, 2550068, 2558572 and 54 more]; PRKCD [PMID 1319997, 1333955, 1644792, 1708307, 2550068, 2558572 and 63 more]; PRKCE [PMID 1319997, 1333955, 1644792, 1708307, 2550068, 2558572 and 54 more]; PRKCG [PMID 1319997, 1333955, 1644792, 1708307, 2550068, 2558572 and 45 more]; PRKCH [PMID 1319997, 1333955, 1644792, 1708307, 2550068, 2558572 and 42 more]; PRKCQ [PMID 1319997, 1333955, 1644792, 1708307, 2550068, 2558572 and 56 more]; PRRT2 [PMID 1319997, 1708307, 2558572, 3144974, 8125934, 8316840 and 24 more]; RASGRP1 [PMID 1319997, 1333955, 1644792, 1708307, 2550068, 2558572 and 57 more]; RASGRP2 [PMID 1319997, 1333955, 1644792, 1708307, 2550068, 2558572 and 51 more]; RRAS [PMID 1319997, 1708307, 2558572, 3144974, 8125934, 8316840 and 31 more]; SPHK1 [PMID 10463951]; TRPC3 [PMID 1319997, 1333955, 1644792, 1708307, 2550068, 2558572 and 52 more].
PLCG2 changes the state of ARFGAP1 [PMID 1319997, 1708307, 2558572, 3144974, 8125934, 8316840 and 21 more]; CALM1, CALM2, CALM3 [PMID 1319997, 1708307, 2558572, 3144974, 8125934, 8316840 and 23 more]; CHN2 [PMID 1319997, 1708307, 2558572, 3144974, 8125934, 8316840 and 21 more]; HRAS [PMID 1319997, 1379346, 1708307, 2558572, 3144974, 7637786 and 51 more]; KRAS [PMID 1319997, 1708307, 2558572, 3144974, 8125934, 8316840 and 23 more]; NFATC2 [PMID 1319997, 1708307, 2558572, 3144974, 8125934, 8316840 and 21 more]; NRAS [PMID 1319997, 1379346, 1708307, 2558572, 3144974, 8125934 and 31 more]; PRKCA [PMID 1319997, 1333955, 1334462, 1374290, 1376928, 1599430 and 71 more]; PRKCB [PMID 1319997, 1333955, 1334462, 1374290, 1376928, 1599430 and 63 more]; PRKCD [PMID 1319997, 1333955, 1334462, 1374290, 1376928, 1599430 and 72 more]; PRKCE [PMID 1319997, 1333955, 1334462, 1374290, 1376928, 1599430 and 63 more]; PRKCG [PMID 1319997, 1333955, 1374290, 1376928, 1599430, 1644792 and 51 more]; PRKCH [PMID 1319997, 1333955, 1374290, 1376928, 1599430, 1644792 and 48 more]; PRKCQ [PMID 1319997, 1333955, 1334462, 1374290, 1376928, 1599430 and 65 more]; PRRT2 [PMID 1319997, 1708307, 2558572, 3144974, 8125934, 8316840 and 22 more]; RASGRP1 [PMID 1319997, 1333955, 1334462, 1374290, 1376928, 1599430 and 66 more]; RASGRP2 [PMID 1319997, 1333955, 1334462, 1374290, 1376928, 1599430 and 60 more]; RRAS [PMID 1319997, 1708307, 2558572, 3144974, 8125934, 8316840 and 29 more]; TRPC3 [PMID 1319997, 1333955, 1334462, 1374290, 1376928, 1599430 and 61 more].
PPP2CA changes the state of BRAF [PMID 8637718, 11325826, 11494123, 11756411, 12932319, 14530258 and 20 more]; KSR1 [PMID 11741534, 12932319, 12932339, 15664191, 21779496]; MAP2K1, MAP2K2 [PMID 11741534, 12932319]; RAF1 [PMID 7760835, 8601312, 8637718, 10205168, 11325826, 11494123 and 26 more]; SFN, YWHAE, YWHAG, YWHAH, YWHAQ, YWHAZ [PMID 7760835, 8601312, 10205168, 12932319, 15664191, 19541618 and 2 more]; YWHAB [PMID 7760835, 8601312, 8637718, 10205168, 11325826, 11494123 and 27 more].
PPP2R1A changes the state of BRAF [PMID 8637718, 11325826, 11494123, 11756411, 12932319, 14530258 and 21 more]; KSR1 [PMID 11741534, 12932319, 12932339, 15664191, 21779496]; MAP2K1, MAP2K2 [PMID 11741534, 12932319]; RAF1 [PMID 7760835, 8601312, 8637718, 10205168, 11325826, 11494123 and 27 more]; SFN, YWHAE, YWHAG, YWHAH, YWHAQ, YWHAZ [PMID 7760835, 8601312, 10205168, 12932319, 15664191, 19541618 and 2 more]; YWHAB [PMID 7760835, 8601312, 8637718, 10205168, 11325826, 11494123 and 27 more].
PPP2R2B changes the state of MAP2K1, MAP2K2 [PMID 11741534, 12932319]; RAF1 [PMID 7760835, 8601312, 10205168, 12932319, 15664191, 17097148 and 3 more]; SFN, YWHAB, YWHAE, YWHAG, YWHAH, YWHAQ, YWHAZ [PMID 7760835, 8601312, 10205168, 12932319, 15664191, 19541618 and 2 more].
PRKCA changes the state of MAPK1, MAPK3 [PMID 1330321, 7898932, 7992057, 8223433, 8226933, 8248196 and 70 more]; RAB4A [PMID 19369415].
PRKCQ changes the state of MAPK1, MAPK3 [PMID 1330321, 1381507, 1883394, 7898932, 7992057, 8125934 and 88 more]; PRKCA [PMID 1883394, 8125934, 8486706, 8903320, 9296496, 9398617 and 21 more]; SPHK1 [PMID 1883394, 8125934, 9846481, 10463951, 10677043, 11287959 and 11 more].
PTEN changes the state of ABI1 [PMID 1652056, 7982920, 8052307, 9029085, 9307042, 9593664 and 38 more]; ABI2, WASF1 [PMID 1652056, 7982920, 8052307, 9029085, 9307042, 9593664 and 25 more]; ADAP1 [PMID 1652056, 7982920, 8052307, 9029085, 9307042, 9593664 and 24 more]; AKT1 [PMID 1652056, 7637810, 7982920, 8052307, 8524413, 8617294 and 80 more]; AKT2, AKT3 [PMID 1652056, 7982920, 8052307, 9029085, 9307042, 9512493 and 24 more]; APC, ARHGEF4 [PMID 1652056, 7982920, 8052307, 9029085, 9307042, 9593664 and 24 more]; ARAP3 [PMID 1652056, 7982920, 8052307, 9029085, 9307042, 9593664 and 24 more]; ARF6 [PMID 1652056, 7982920, 8052307, 9029085, 9307042, 9593664 and 27 more]; BRK1, CYFIP2, NCKAP1 [PMID 1652056, 7982920, 8052307, 9029085, 9307042, 9593664 and 35 more]; BTK, ITK [PMID 1652056, 7982920, 8052307, 9029085, 9307042, 9326591 and 24 more]; CYTH1 [PMID 1652056, 7982920, 8052307, 9029085, 9072969, 9307042 and 25 more]; CYTH2 [PMID 1652056, 7982920, 8052307, 9029085, 9072969, 9307042 and 27 more]; CYTH3 [PMID 1652056, 7982920, 8052307, 9029085, 9072969, 9307042 and 28 more]; DOK1 [PMID 1652056, 7982920, 8052307, 9029085, 9307042, 9593664 and 25 more]; EPS8, SOS1 [PMID 1652056, 7982920, 8052307, 9029085, 9307042, 9593664 and 29 more]; GAB1 [PMID 1652056, 7982920, 8052307, 9029085, 9307042, 9593664 and 28 more]; GSN [PMID 1652056, 7982920, 8052307, 8744948, 9029085, 9307042 and 24 more]; HRAS [PMID 1549362, 1652056, 2116237, 2121370, 2833817, 7637787 and 55 more]; MTOR [PMID 1652056, 7982920, 8052307, 9029085, 9307042, 9593664 and 28 more]; PDPK1 [PMID 1652056, 7982920, 8052307, 8681945, 9029085, 9307042 and 31 more]; PIK3CA [PMID 1652056, 7982920, 8052307, 9029085, 9307042, 9593664 and 23 more]; RAC1 [PMID 1652056, 7627555, 7982920, 8052307, 9029085, 9307042 and 67 more]; SGK1 [PMID 1652056, 7982920, 8052307, 9029085, 9307042, 9593664 and 25 more]; VAV2 [PMID 1652056, 7982920, 8052307, 8681945, 9029085, 9307042 and 29 more]; WASF2 [PMID 1652056, 7982920, 8052307, 9029085, 9307042, 9593664 and 34 more].
PTK2 changes the state of RAC1 [PMID 7479768, 7627555, 7721814, 7753201, 8643598, 8810315 and 157 more]; RHOA [PMID 7479768, 7721814, 7753201, 8617235, 8643598, 8810315 and 90 more].
PTK2B changes the state of SRC [PMID 11160627, 11230698, 11709084, 11726541, 15247219, 16760434 and 1 more].
PTPN11 changes the state of ABI1 [PMID 1374684, 1381348, 1652056, 2466336, 2833705, 7543144 and 163 more]; ABI2, WASF1 [PMID 1374684, 1381348, 1652056, 2466336, 2833705, 7543144 and 151 more]; ADAP1 [PMID 1652056, 7982920, 8052307, 9029085, 9307042, 9593664 and 24 more]; AKT1 [PMID 1374684, 1381348, 1652056, 2466336, 2833705, 7543144 and 193 more]; AKT2 [PMID 1374684, 1381348, 1652056, 2466336, 2833705, 7543144 and 149 more]; AKT3 [PMID 1374684, 1381348, 1652056, 2466336, 2833705, 7543144 and 144 more]; APC, ARHGEF4 [PMID 1652056, 7982920, 8052307, 9029085, 9307042, 9593664 and 24 more]; ARAP3 [PMID 1652056, 7982920, 8052307, 9029085, 9307042, 9593664 and 24 more]; ARF6 [PMID 1652056, 7982920, 8052307, 9029085, 9307042, 9593664 and 27 more]; BRK1, CYFIP2, NCKAP1, WASF2 [PMID 1374684, 1381348, 1652056, 2466336, 2833705, 7543144 and 159 more]; BTK [PMID 1374684, 1381348, 1652056, 2466336, 2833705, 7543144 and 159 more]; CYTH1 [PMID 1652056, 7982920, 8052307, 9029085, 9072969, 9307042 and 25 more]; CYTH2 [PMID 1652056, 7982920, 8052307, 9029085, 9072969, 9307042 and 27 more]; CYTH3 [PMID 1652056, 7982920, 8052307, 9029085, 9072969, 9307042 and 28 more]; DOK1 [PMID 1652056, 7982920, 8052307, 9029085, 9307042, 9593664 and 25 more]; EPS8 [PMID 1652056, 7982920, 8052307, 9029085, 9307042, 9593664 and 29 more]; GAB1 [PMID 1374684, 1381348, 1652056, 2466336, 2833705, 7543144 and 152 more]; GSN [PMID 1652056, 7982920, 8052307, 8744948, 9029085, 9307042 and 24 more]; HRAS [PMID 1371879, 1377053, 1549362, 1569084, 1604323, 1652056 and 177 more]; ITK [PMID 1374684, 1381348, 1652056, 2466336, 2833705, 7543144 and 147 more]; KRAS [PMID 1371879, 1377053, 1569084, 1604323, 1721591, 1898771 and 122 more]; MTOR [PMID 1652056, 7982920, 8052307, 9029085, 9307042, 9593664 and 27 more]; NRAS [PMID 1371879, 1377053, 1569084, 1604323, 1721591, 1898771 and 118 more]; PDGFB [PMID 7545675, 11896619, 17971444]; PDPK1 [PMID 1374684, 1381348, 1652056, 2466336, 2833705, 7543144 and 146 more]; PIK3CA [PMID 1652056, 7982920, 8052307, 9029085, 9307042, 9593664 and 25 more]; RAC1 [PMID 1374684, 1381348, 1652056, 2466336, 2833705, 7543144 and 194 more]; SGK1 [PMID 1652056, 7982920, 8052307, 9029085, 9307042, 9593664 and 25 more]; SOS1 [PMID 1374684, 1381348, 1652056, 2466336, 2833705, 7543144 and 171 more]; VAV2 [PMID 1374684, 1381348, 1652056, 2466336, 2833705, 7543144 and 155 more].
RAC1 changes the state of ABI1, WASF2 [PMID 11777939, 12181570, 14765121, 15039778, 15048123, 15657136 and 5 more]; ARHGAP35 [PMID 17129786]; BRK1, CYFIP2, NCKAP1 [PMID 11777939, 12181570, 14765121, 15039778, 15048123, 15657136 and 6 more]; GAB1 [PMID 1374684, 1381348, 2466336, 2833705, 7543144, 7624799 and 115 more]; MAP2K4 [PMID 7600582, 7992057, 8910292, 9305638, 9889102, 10385525 and 10 more]; MAP2K7 [PMID 11847100, 16076903]; MAPK10 [PMID 8878481, 9362518, 10318845, 10748139, 11279271, 11389443 and 19 more]; MAPK8 [PMID 7600581, 7600582, 7652575, 8805275, 8878481, 8910292 and 50 more]; MAPK9 [PMID 8878481, 9362518, 10318845, 10748139, 11279271, 11389443 and 20 more]; NCK1 [PMID 1374684, 1381348, 2466336, 2833705, 7543144, 7624799 and 126 more]; NCK2 [PMID 12006652, 20332103]; PDGFB, PDGFRB, WASL [PMID 20332103].
RAF1 changes the state of KSR1 [PMID 7706312, 7731720, 7760835, 12932319, 15035987, 15630448 and 16 more]; MAP2K1 [PMID 1330321, 7565670, 7565795, 7706312, 7731720, 7731726 and 200 more]; MAP2K2 [PMID 7565670, 7565795, 7706312, 7731720, 7760801, 7760835 and 78 more]; MAPK1, MAPK3 [PMID 1330321, 3287375, 7898932, 7992057, 8223433, 8226933 and 103 more]; SFN, YWHAB, YWHAE, YWHAG, YWHAH, YWHAQ, YWHAZ [PMID 7706312, 7731720, 7760835, 12932319, 19541618, 19727074 and 1 more].
RAP1A changes the state of ARAP1 [PMID 19589776]; MAPK1, MAPK3 [PMID 1330321, 3287375, 7898932, 7992057, 8223433, 8226933 and 102 more]; VAV2 [PMID 18422604].
RAP1B changes the state of ARAP1 [PMID 19589776]; VAV2 [PMID 18422604].
RAPGEF1 changes the state of RAP1A [PMID 9560161, 10657627, 10753869, 10976102, 11114738, 11124936 and 21 more]; RAP1B [PMID 10657627, 10753869, 10976102, 11114738, 11278445, 11466412 and 19 more].
RASA1 changes the state of HRAS [PMID 1460037, 1532814, 1549362, 1604323, 1645724, 2116237 and 62 more]; KRAS [PMID 1460037, 1532814, 1604323, 1645724, 2122974, 7925272 and 15 more]; NRAS [PMID 1460037, 1532814, 1604323, 1645724, 1904555, 2122974 and 16 more]; RHOA [PMID 10873807, 11553710, 16308318, 18773890, 19435801, 19589776].
RHOA changes the state of MAPK1, MAPK3 [PMID 1330321, 7898932, 7992057, 8223433, 8226933, 8248196 and 70 more].
RPS6KA3 changes the state of ELK1 [PMID 10716983]; SRF [PMID 8413226, 10716983].
SHC1 changes the state of ABI1 [PMID 1374684, 1381348, 1652056, 2466336, 2833705, 7543144 and 163 more]; ABI2, WASF1 [PMID 1374684, 1381348, 1652056, 2466336, 2833705, 7543144 and 151 more]; ADAP1 [PMID 1652056, 7982920, 8052307, 9029085, 9307042, 9593664 and 24 more]; AKT1 [PMID 1374684, 1381348, 1652056, 2466336, 2833705, 7543144 and 184 more]; AKT2 [PMID 1374684, 1381348, 1652056, 2466336, 2833705, 7543144 and 149 more]; AKT3 [PMID 1374684, 1381348, 1652056, 2466336, 2833705, 7543144 and 144 more]; APC, ARHGEF4 [PMID 1652056, 7982920, 8052307, 9029085, 9307042, 9593664 and 24 more]; ARAP3 [PMID 1652056, 7982920, 8052307, 9029085, 9307042, 9593664 and 24 more]; ARF6 [PMID 1652056, 7982920, 8052307, 9029085, 9307042, 9593664 and 27 more]; BRK1, CYFIP2, NCKAP1, WASF2 [PMID 1374684, 1381348, 1652056, 2466336, 2833705, 7543144 and 159 more]; BTK [PMID 1374684, 1381348, 1652056, 2466336, 2833705, 7518558 and 157 more]; CYTH1 [PMID 1652056, 7982920, 8052307, 9029085, 9072969, 9307042 and 25 more]; CYTH2 [PMID 1652056, 7982920, 8052307, 9029085, 9072969, 9307042 and 27 more]; CYTH3 [PMID 1652056, 7982920, 8052307, 9029085, 9072969, 9307042 and 28 more]; DOK1 [PMID 1652056, 7982920, 8052307, 9029085, 9307042, 9593664 and 26 more]; EPS8 [PMID 1652056, 7982920, 8052307, 9029085, 9307042, 9593664 and 29 more]; GAB1 [PMID 1374684, 1381348, 1652056, 2466336, 2833705, 7543144 and 147 more]; GSN [PMID 1652056, 7982920, 8052307, 8744948, 9029085, 9307042 and 24 more]; HRAS [PMID 1371879, 1377053, 1379346, 1460037, 1532814, 1549362 and 245 more]; ITK [PMID 1652056, 7518558, 7982920, 8052307, 8629002, 8630736 and 29 more]; KRAS [PMID 1371879, 1377053, 1460037, 1532814, 1569084, 1604323 and 135 more]; MTOR [PMID 1614535, 1652056, 7982920, 8052307, 9029085, 9307042 and 30 more]; NRAS [PMID 1371879, 1377053, 1460037, 1532814, 1569084, 1604323 and 131 more]; PDPK1 [PMID 1374684, 1381348, 1652056, 2466336, 2833705, 7543144 and 146 more]; PIK3CA [PMID 1375946, 1381348, 1652056, 1718989, 7499247, 7508938 and 67 more]; RAC1 [PMID 1374684, 1381348, 1652056, 2466336, 2833705, 7543144 and 210 more]; SGK1 [PMID 1652056, 7982920, 8052307, 9029085, 9307042, 9593664 and 25 more]; SOS1 [PMID 1374684, 1381348, 1652056, 2466336, 2833705, 7543144 and 155 more]; VAV2 [PMID 1374684, 1381348, 1652056, 2466336, 2833705, 7543144 and 145 more].
SIPA1 changes the state of RAP1A, RAP1B [PMID 1846040, 9346962, 15632203, 16076873, 19589776].
SOS1 changes the state of ABI1, BRK1, CYFIP2, NCKAP1, WASF2 [PMID 1374684, 1381348, 1652056, 2466336, 2833705, 7543144 and 159 more]; ABI2, WASF1 [PMID 1374684, 1381348, 1652056, 2466336, 2833705, 7543144 and 151 more]; ADAP1 [PMID 1652056, 7982920, 8052307, 9029085, 9307042, 9593664 and 24 more]; AKT1 [PMID 1374684, 1381348, 1652056, 2466336, 2833705, 7543144 and 193 more]; AKT2 [PMID 1374684, 1381348, 1652056, 2466336, 2833705, 7543144 and 149 more]; AKT3 [PMID 1374684, 1381348, 1652056, 2466336, 2833705, 7543144 and 144 more]; APC, ARHGEF4 [PMID 1652056, 7982920, 8052307, 9029085, 9307042, 9593664 and 24 more]; ARAP3 [PMID 1652056, 7982920, 8052307, 9029085, 9307042, 9593664 and 24 more]; ARF6 [PMID 1652056, 7982920, 8052307, 9029085, 9307042, 9593664 and 27 more]; BTK [PMID 1374684, 1381348, 1652056, 2466336, 2833705, 7518558 and 152 more]; CYTH1 [PMID 1652056, 7982920, 8052307, 9029085, 9072969, 9307042 and 25 more]; CYTH2 [PMID 1652056, 7982920, 8052307, 9029085, 9072969, 9307042 and 27 more]; CYTH3 [PMID 1652056, 7982920, 8052307, 9029085, 9072969, 9307042 and 28 more]; DOK1 [PMID 1652056, 7982920, 8052307, 9029085, 9307042, 9593664 and 26 more]; GAB1 [PMID 1374684, 1381348, 1652056, 2466336, 2833705, 7543144 and 147 more]; GSN [PMID 1652056, 7982920, 8052307, 8744948, 9029085, 9307042 and 24 more]; HRAS [PMID 1371879, 1377053, 1379346, 1460037, 1532814, 1549362 and 261 more]; ITK [PMID 1652056, 7518558, 7982920, 8052307, 8629002, 8630736 and 29 more]; KRAS [PMID 1371879, 1377053, 1460037, 1532814, 1569084, 1604323 and 153 more]; MTOR [PMID 1614535, 1652056, 7982920, 8052307, 9029085, 9307042 and 30 more]; NRAS [PMID 1371879, 1377053, 1460037, 1532814, 1569084, 1604323 and 150 more]; PDPK1 [PMID 1374684, 1381348, 1652056, 2466336, 2833705, 7543144 and 146 more]; PIK3CA [PMID 1375946, 1381348, 1652056, 1718989, 7499247, 7513258 and 55 more]; RAC1 [PMID 1374684, 1381348, 1652056, 2466336, 2833705, 7479768 and 369 more]; SGK1 [PMID 1652056, 7982920, 8052307, 9029085, 9307042, 9593664 and 25 more]; VAV2 [PMID 1374684, 1381348, 1652056, 2466336, 2833705, 7543144 and 145 more].
SPHK1 changes the state of S1PR1 [PMID 8413613, 10463951, 11230698, 11709084, 11726541, 20600848 and 3 more].